Gpr85 (MGI:MGI:1927851)
GO-CAM causal activity model. Organism: Mus musculus.

Other statements:
- Gpr85 (located in plasma membrane) [PMID 10978537]